Curated chemical-gene interactions, Comparative Toxicogenomics Database
Organism: Drosophila melanogaster

Interactions in context:
- KKV protein affects the susceptibility to the compound (PMID 27930336)
- the compound binds to and affects the activity of SUR protein (PMID 15262279)
- SUR protein affects the reaction [the compound results in decreased abundance of Chitin] (PMID 15262279)

Compound: Diflubenzuron (MeSH D004132)
